kanamycin A + ITP = 4'-inosinylylkanamycin A + diphosphate
Rhea reaction RHEA:83699

Participants:
- kanamycin A [kanamycin A(4+)]: CHEBI:58214; formula C18H40N4O11, charge 4; SMILES [NH3+]C[C@H]1O[C@H](O[C@H]2[C@H](O)[C@@H](O[C@H]3O[C@H](CO)[C@@H](O)[C@H]([NH3+])[C@H]3O)[C@H]([NH3+])C[C@@H]2[NH3+])[C@H](O)[C@@H](O)[C@@H]1O
- ITP [ITP(4−)]: CHEBI:61402; formula C10H11N4O14P3, charge -4; SMILES O=c1[nH]cnc2c1ncn2[C@@H]1O[C@H](COP(=O)([O-])OP(=O)([O-])OP(=O)([O-])[O-])[C@@H](O)[C@H]1O
- 4'-inosinylylkanamycin A [4'-inosinylylkanamycin A(3+)]: CHEBI:233208; formula C28H50N8O18P, charge 3; SMILES [NH3+]C[C@H]1O[C@H](O[C@H]2[C@H](O)[C@@H](O[C@H]3O[C@H](CO)[C@@H](O)[C@H]([NH3+])[C@H]3O)[C@H]([NH3+])C[C@@H]2[NH3+])[C@H](O)[C@@H](O)[C@@H]1OP(=O)([O-])OC[C@H]1O[C@@H](n2cnc3c(=O)[nH]cnc32)[C@H](O)[C@@H]1O
- diphosphate [diphosphate(3−)]: CHEBI:33019; formula HO7P2, charge -3; SMILES O=P([O-])([O-])OP(=O)([O-])O
Reaction SMILES (left to right): [NH3+]C[C@H]1O[C@H](O[C@H]2[C@H](O)[C@@H](O[C@H]3O[C@H](CO)[C@@H](O)[C@H]([NH3+])[C@H]3O)[C@H]([NH3+])C[C@@H]2[NH3+])[C@H](O)[C@@H](O)[C@@H]1O.O=C1NC=NC2=C1N=CN2[C@@H]1O[C@H](COP(=O)([O-])OP(=O)([O-])OP(=O)([O-])[O-])[C@@H](O)[C@H]1O>>[NH3+]C[C@H]1O[C@H](O[C@H]2[C@H](O)[C@@H](O[C@H]3O[C@H](CO)[C@@H](O)[C@H]([NH3+])[C@H]3O)[C@H]([NH3+])C[C@@H]2[NH3+])[C@H](O)[C@@H](O)[C@@H]1OP(=O)([O-])OC[C@H]1O[C@@H](N2/C=N\C3=C2N=CNC3=O)[C@H](O)[C@@H]1O.O=P([O-])([O-])OP(=O)([O-])O
Status: approved, chemically balanced.

Enzymes curated in Swiss-Prot (2 proteins, 2 organisms):
- Staphylococcus aureus: knt, Aminoglycoside nucleotidyltransferase (4') (P05057; experimental; PMID:21040710)
- Bacillus sp: knt, Aminoglycoside nucleotidyltransferase (4') (P05058; by similarity)

Literature: PMID:21040710
